iEcolC_1368: Alanine and Aspartate Metabolism
Organism: Escherichia coli ATCC 8739
10 reactions and 13 genes.

1. Alanine racemase (ALAR), EC 5.1.1.1
   L-Alanine <=> D-Alanine  (cytosol)
   Genes: EcolC_2435 or EcolC_3975

2. D-Amino acid dehydrogenase (DAAD), EC 1.4.99.1
   D-Alanine + FAD + H2O => FADH2 + Ammonium + Pyruvate  (cytosol)
   Genes: EcolC_2436

3. L-alanine transaminase (ALATA_L), EC 2.6.1.2
   2-Oxoglutarate + L-Alanine <=> L-Glutamate + Pyruvate  (cytosol)
   Genes: EcolC_1362 or EcolC_1290

4. Aspartate transaminase (ASPTA), EC 2.6.1.1
   2-Oxoglutarate + L-Aspartate <=> L-Glutamate + Oxaloacetate  (cytosol)
   Genes: EcolC_2668

5. L-asparaginase (ASNNpp), EC 3.5.1.38, 3.5.5.4, 3.5.1.1
   L-Asparagine + H2O => L-Aspartate + Ammonium  (periplasm)
   Genes: EcolC_0757

6. Valine-pyruvate aminotransferase (VPAMTr_copy2), EC 2.6.1.66
   3-Methyl-2-oxobutanoate + L-Alanine => Pyruvate + L-Valine  (cytosol)
   Genes: EcolC_0142

7. L-asparaginase (ASNN), EC 3.5.1.38, 3.5.5.4, 3.5.1.1
   L-Asparagine + H2O => L-Aspartate + Ammonium  (cytosol)
   Genes: EcolC_1865 or EcolC_2816

8. Asparagine synthase (glutamine-hydrolysing) (ASNS1), EC 6.3.5.4
   L-Aspartate + ATP + L-Glutamine + H2O => AMP + L-Asparagine + L-Glutamate + H+ + Diphosphate  (cytosol)
   Genes: EcolC_2982

9. Asparagine synthetase (ASNS2), EC 6.3.1.1, 6.3.5.4
   L-Aspartate + ATP + Ammonium => AMP + L-Asparagine + H+ + Diphosphate  (cytosol)
   Genes: EcolC_4250

10. L-aspartase (ASPT), EC 4.3.1.1
   L-Aspartate => Fumarate + Ammonium  (cytosol)
   Genes: EcolC_3873

Genes: EcolC_2435, EcolC_3975, EcolC_1362, EcolC_1290, EcolC_1865, EcolC_2816, EcolC_0757, EcolC_2982, EcolC_4250, EcolC_3873, EcolC_2668, EcolC_2436, EcolC_0142